2-(4-amylcinnamoyl)amino-4-chlorobenzoic acid
Homo sapiens, Comparative Toxicogenomics Database, MeSH C060048

2-(4-amylcinnamoyl)amino-4-chlorobenzoic acid results in increased activity of protein:
- KCNK3 (PMID 30365877)

Interactions in context:
- KCNK3 protein mutant form results in decreased susceptibility to 2-(4-amylcinnamoyl)amino-4-chlorobenzoic acid (PMID 30365877)
